Reaction: L-galactose (MNXM1092989) [side 1] = L-galactose (MNXM1092989) [side 2]
Mass and charge balanced. Transport between compartments.
Compounds:
- L-galactose (MNXM1092989; chebi:37619), C6H12O6, charge 0, SMILES OC[C@@H]1OC(O)[C@@H](O)[C@H](O)[C@@H]1O

The same reaction in each source database:
- ModelSEED: L-Galactose [inside] = L-Galactose [outside]

Names: TR_met933_c_p

Source identifiers: ModelSEED rxn32986
MetaNetX MNXR180248
